EC 3.4.22.45: helper-component proteinase (BRENDA) (part 3 of 3)
Reaction: hydrolyses a Gly-/-Gly bond at its own C-terminus, commonly in the sequence -Tyr-Xaa-Val-Gly-/-Gly, in the processing of the potyviral polyprotein

Protein in Tobacco vein mottling potyvirus: ssRNA positive-strand virus, no DNA stage [Verchot-Lubicz 2004a]
Natural substrates and products in Tobacco vein mottling potyvirus: the enzyme is essential for viral infection of plants and acts as post-transcriptional gene silencer by interferring with miRNA-controlled developmental pathways [Verchot-Lubicz 2004a]; potyvirus helper component + H2O -> ? [Verchot-Lubicz 2004a]
Substrates and products in Tobacco vein mottling potyvirus: the cleavage site is highly conserved at P4, P2, P1, and P1' positions [Verchot-Lubicz 2004a]; potyvirus helper component + H2O -> ? (the enzyme cleaves at the C-terminal Gly-/-Gly bond) [Verchot-Lubicz 2004a]
Metals and ions in Tobacco vein mottling potyvirus: Mg2+ (required for activity) [Verchot-Lubicz 2004a]
Subunits in Tobacco vein mottling potyvirus: dimer [Verchot-Lubicz 2004a]
Names used in Tobacco vein mottling potyvirus: HC-Pro proteinase [Verchot-Lubicz 2004a]; the enzyme belongs to the C6 peptidase family [Verchot-Lubicz 2004a]; potyvirus helper component proteinase [Verchot-Lubicz 2004a]

Protein in turnip mosaic virus: studied in [Verchot 1998, L 2008, Valli 2018]
Natural substrates and products in turnip mosaic virus: HC-Pro + H2O -> ? (the helper component proteinase HC-Pro is a multifunctional protein with three domains: the N-terminal third contributes to viral replication and aphid transmission, the central domain is required for viral vascular transport, and the C-terminal third contains the proteolytic domain. Proteolytic procession occurs at a Gly-Gly bond at its C-terminus. A Tyr-Xaa-Val-Gly-Gly sequence surrounding the cleavage site is highly conserved. The residues Cys649 and His722 within the proteolytic domain are essential for proteolysis) [Verchot 1998]
Function in turnip mosaic virus: metabolism (involved in the formation of cytoplasmic granules and recruitment of both host and viral factors) [Valli 2018]
Cloning in turnip mosaic virus: 14 isolates of turnip mosaic virus, RNA extraction, reverse transctiption, amplification using RT-PCR, cloned into pGEM-T vector for sequence analysis and phylogenetic analysis. HC-Pro genes comprise 1374 nucleotides encoding a polypeptide of 458 amino acids [L 2008]
Names used in turnip mosaic virus: HC-Pro [L 2008]; helper component proteinase [L 2008, Valli 2018]; HcPro [Valli 2018]

Protein in Sugarcane mosaic virus: studied in [Zhang 2008, Valli 2018]
Specific activity in Sugarcane mosaic virus: HC-Pro down-regulates the accumulation of 3' secondary siRNA, but not 5' secondary and primary siRNA, HC-PRO regulates the accumulation of different siRNAs [Zhang 2008]
Function in Sugarcane mosaic virus: metabolism (interaction with NtMinD, NtDXS, CF1beta-subunit of chloroplast ATP synthase and ferrodoxin-5. Reduction of the photosynthesis rate of the host) [Valli 2018]
Cloning in Sugarcane mosaic virus: HC-Pro suppresses the RNA silencing induced by sense RNA and dsRNA [Zhang 2008]
Names used in Sugarcane mosaic virus: HC-Pro [Zhang 2008]; HcPro [Valli 2018]; helper component proteinase [Valli 2018]

Protein in Pea seed-borne mosaic virus: studied in [Verchot 1998, Valli 2018]
Natural substrates and products in Pea seed-borne mosaic virus: HC-Pro + H2O -> ? (the helper component proteinase HC-Pro is a multifunctional protein with three domains: the N-terminal third contributes to viral replication and aphid transmission, the central domain is required for viral vascular transport, and the C-terminal third contains the proteolytic domain. Proteolytic procession occurs at a Gly-Gly bond at its C-terminus. A Tyr-Xaa-Val-Gly-Gly sequence surrounding the cleavage site is highly conserved. The residues Cys649 and His722 within the proteolytic domain are essential for proteolysis) [Verchot 1998]
Function in Pea seed-borne mosaic virus: metabolism (interaction with viral proteins VPg and CI and allocation of the proteins at the tip of virions) [Valli 2018]
Names used in Pea seed-borne mosaic virus: HcPro [Valli 2018]; helper component proteinase [Valli 2018]

Protein in Potato virus Y strain C: studied in [Verchot 1998, Maia 1996b]
Natural substrates and products in Potato virus Y strain C: HC-Pro + H2O -> ? (the helper component proteinase HC-Pro is a multifunctional protein with three domains: the N-terminal third contributes to viral replication and aphid transmission, the central domain is required for viral vascular transport, and the C-terminal third contains the proteolytic domain. Proteolytic procession occurs at a Gly-Gly bond at its C-terminus. A Tyr-Xaa-Val-Gly-Gly sequence surrounding the cleavage site is highly conserved. The residues Cys649 and His722 within the proteolytic domain are essential for proteolysis) [Verchot 1998]; HC-Pro + H2O -> ? [Maia 1996b]
Variants in Potato virus Y strain C: I225V (defective in aphid transmission activity) [Maia 1996b]; K50E (defective in aphid transmission activity) [Maia 1996b]

Protein in Cucumber mosaic virus: i.e. CMV [Ebhardt 2005]
Natural substrates and products in Cucumber mosaic virus: the enzyme suppresses gene silencing, especially by inhibition of silencing-associated plant smRNA modification at the 2'-hydroxyl of the terminal ribose, and enhancing of 3'-methylation of viral siRNAs, overview [Ebhardt 2005]
Source tissue in Cucumber mosaic virus: virus infection of tobacco plants [Ebhardt 2005]
Names used in Cucumber mosaic virus: helper component-proteinase [Ebhardt 2005]; strong silencing suppressor P1 [Ebhardt 2005]

Protein in tobacco vein banding mosaic virus: studied in [Geng 2017]
Function in tobacco vein banding mosaic virus: malfunction (substitution mutations introduced into the HCpro open reading frame in a tobacco vein banding mosaic virus infectious clone result in changes of Asp189 to Lys or Ile250-Gln251 to Asp-Glu. These amino acid changes eliminate the RNA silencing suppression activity of the mutant HCpro (HCm) and attenuate the disease symptoms caused by the mutant Tobacco vein banding mosaic virus (T-HCm) in Nicotiana benthamiana plants) [Geng 2017]; metabolism (the helper component proteinase is an RNA silencing suppressor protein and determines the severity of disease symptoms caused by potyviruses) [Geng 2017]
Names used in tobacco vein banding mosaic virus: HcPro [Geng 2017]

Protein in barley yellow mosaic virus / Johnsongrass mosaic virus / Peanut stripe virus / pepper mottle virus: studied in [Verchot 1998]
Natural substrates and products in barley yellow mosaic virus / Johnsongrass mosaic virus / Peanut stripe virus / pepper mottle virus: HC-Pro + H2O -> ? (the helper component proteinase HC-Pro is a multifunctional protein with three domains: the N-terminal third contributes to viral replication and aphid transmission, the central domain is required for viral vascular transport, and the C-terminal third contains the proteolytic domain. Proteolytic procession occurs at a Gly-Gly bond at its C-terminus. A Tyr-Xaa-Val-Gly-Gly sequence surrounding the cleavage site is highly conserved. The residues Cys649 and His722 within the proteolytic domain are essential for proteolysis) [Verchot 1998]

Protein in zucchini yellow mosaic virus ZYMV: P18479 (engineered to encode six histidines within the gene of the HCPro) [Dombrovsky 2007, Shiboleth 2007]
Natural substrates and products in zucchini yellow mosaic virus ZYMV: conserved FRNK Box in the helper component proteinase HC-Pro of zucchini yellow mosaic virus identified as a binding region for small RNAs and as a region associated with virus symptoms [Shiboleth 2007]

Organism in unnamed organism: no activity in Squash vein yellowing virus [Li 2008]; no activity in cassava brown streak virus [Mbanzibwa 2009]

Protein in potato virus A PVA-B11: Q9DIC2 (polyprotein; PVA) [Ala-Poikela 2011]
Natural substrates and products in potato virus A PVA-B11: the helper component proteinase of potato virus A interacts translation initiation factors with both eIF4E and eIF(iso)4E from Nicotiana tabacum and to a lesser extent from Solanum tuberosum, with interactions with eIF(iso)4E being stronger, analysis by yeast two-hybrid system assay [Ala-Poikela 2011]

Protein in potato virus Y PVY-Nevski: G2ZHC9 (polyprotein; PVY) [Ala-Poikela 2011]
Natural substrates and products in potato virus Y PVY-Nevski: the helper component proteinase of potato virus Y interacts translation initiation factors with both eIF4E and eIF(iso)4E from Nicotiana tabacum and to a lesser extent from Solanum tuberosum, with interactions with eIF(iso)4E being stronger, analysis by yeast two-hybrid system assay [Ala-Poikela 2011]

Protein in tobacco etch virus TEV-HCH10: Q000U0 (polyprotein; TEV) [Ala-Poikela 2011]
Natural substrates and products in tobacco etch virus TEV-HCH10: the helper component proteinase of tobacco etch virus interacts translation initiation factors with both eIF4E and eIF(iso)4E from Nicotiana tabacum and to a lesser extent from Solanum tuberosum, with interactions with eIF(iso)4E being stronger, analysis by yeast two-hybrid system assay [Ala-Poikela 2011]

Protein in potato virus Y Nevski / tobacco etch virus HCH10: studied in [Haikonen 2013b]
Natural substrates and products in potato virus Y Nevski / tobacco etch virus HCH10: potyvirus helper component + H2O -> ? [Haikonen 2013b]

Protein in Plum pox virus PPV: P17766 (genome polyprotein; PPV) [Varrelmann 2007]

Protein in potato virus Y N: P18247 (genome polyprotein, includes helper component proteinase HC-pro; N strain) [Jin 2007]

Protein in papaya ringspot virus type-W: type-W [Yap 2009]

References:
[Verchot 1998] Verchot, J. Potyvirus helper component proteinase (1998), Handbook of proteolytic enzymes (Barrett, A. J. , Rawlings, N. D. , Woessner, J. F. , eds. ) Academic Press, , 677-679.
[Maia 1996b] Maia, I.G.; Haenni, A.L.; Bernardi, F. Potyviral HC-Pro: a multifunctional protein (1996), J. Gen. Virol., 77, 1335-1341.
[Verchot-Lubicz 2004a] Verchot-Lubicz, J. Potyvirus helper component proteinase (2004), Handbook of Proteolytic Enzymes (Barrett, A. J. , Rawlings, N. D. , Woessner, J. F. , eds. )Academic Press, 2, 1262-1264.
[Ebhardt 2005] Ebhardt, H.A.; Thi, E.P.; Wang, M.B.; Unrau, P.J. Extensive 3 modification of plant small RNAs is modulated by helper component-proteinase expression (2005), Proc. Natl. Acad. Sci. USA, 102, 13398-13403.
[Varrelmann 2007] Varrelmann, M.; Maiss, E.; Pilot, R.; Palkovics, L. Use of pentapeptide-insertion scanning mutagenesis for functional mapping of the plum pox virus helper component proteinase suppressor of gene silencing (2007), J. Gen. Virol., 88, 1005-1015.
[Dombrovsky 2007] Dombrovsky, A.; Gollop, N.; Chen, S.; Chejanovsky, N.; Raccah, B. In vitro association between the helper component-proteinase of zucchini yellow mosaic virus and cuticle proteins of Myzus persicae (2007), J. Gen. Virol., 88, 1602-1610.
[Jin 2007] Jin, Y.; Ma, D.; Dong, J.; Jin, J.; Li, D.; Deng, C.; Wang, T. HC-Pro protein of Potato virus Y can interact with three Arabidopsis 20S proteasome subunits in planta (2007), J. Virol., 81, 12881-12888.
[Shiboleth 2007] Shiboleth, Y.M.; Haronsky, E.; Leibman, D.; Arazi, T.; Wassenegger, M.; Whitham, S.A.; Gaba, V.; Gal-On, A. The conserved FRNK box in HC-Pro, a plant viral suppressor of gene silencing, is required for small RNA binding and mediates symptom development (2007), J. Virol., 81, 13135-13148.
[L 2008] L, M.; Y, H.; Schubert, J.; P, X. Sequence analysis of CP and HC-Pro genes of Turnip mosaiv virus isolates from china (2008), Acta Virol., 52, 59-62.
[Zhang 2008] Zhang, X.; Du, P.; Lu, L.; Xiao, Q.; Wang, W.; Cao, X.; Ren, B.; Wei, C.; Li, Y. Contrasting effects of HC-Pro and 2b viral suppressors from Sugarcane mosaic virus and Tomato aspermy cucumovirus on the accumulation of siRNAs (2008), Virology, 374, 351-360.
[Yap 2009] Yap, Y.K.; Duangjit, J.; Panyim, S. N-terminal of Papaya ringspot virus type-W (PRSV-W) helper component proteinase (HC-Pro) is essential for PRSV systemic infection in zucchini (2009), Virus Genes, 38, 461-467.
[Li 2008] Li, W.; Hilf, M.E.; Webb, S.E.; Baker, C.A.; Adkins, S. Presence of P1b and absence of HC-Pro in Squash vein yellowing virus suggests a general feature of the genus Ipomovirus in the family Potyviridae (2008), Virus Res., 135, 213-219.
[Mbanzibwa 2009] Mbanzibwa, D.R.; Tian, Y.; Mukasa, S.B.; Valkonen, J.P. Cassava brown streak virus (Potyviridae) encodes a putative Maf/HAM1 pyrophosphatase implicated in reduction of mutations and a P1 proteinase that suppresses RNA silencing but contains no HC-Pro (2009), J. Virol., 83, 6934-6940.
[Ala-Poikela 2011] Ala-Poikela, M.; Goytia, E.; Haikonen, T.; Rajamaeki, M.L.; Valkonen, J.P. Helper component proteinase of the genus Potyvirus is an interaction partner of translation initiation factors eIF(iso)4E and eIF4E and contains a 4E binding motif (2011), J. Virol., 85, 6784-6794.
[Haikonen 2013b] Haikonen, T.; Rajamaeki, M.L.; Tian, Y.P.; Valkonen, J.P. Mutation of a short variable region in HCpro protein of potato virus A affects interactions with a microtubule-associated protein and induces necrotic responses in tobacco (2013), Mol. Plant Microbe Interact., 26, 721-733.
[Geng 2017] Geng, C.; Wang, H.Y.; Liu, J.; Yan, Z.Y.; Tian, Y.P.; Yuan, X.F.; Gao, R.; Li, X.D. Transcriptomic changes in Nicotiana benthamiana plants inoculated with the wild-type or an attenuated mutant of Tobacco vein banding mosaic virus (2017), Mol. Plant Pathol., 18, 1175-1188 .
[Valli 2018] Valli, A.A.; Gallo, A.; Rodamilans, B.; Lopez-Moya, J.J.; Garcia, J.A. The HCPro from the Potyviridae family an enviable multitasking Helper Component that every virus would like to have (2018), Mol. Plant Pathol., 19, 744-763 .